Pathway: GPCR_HCC (part 1 of 2)
Organism: Homo sapiens
SIGNOR pathway: SIGNOR-GPCR_HCC

Causal relations, from stimulus to outcome:
SMAD3 (SMAD family member 3) is a component of SMAD3/SMAD4 (complex) [nuclear factor].
  Evidence (PMID 9843571; Homo sapiens): TGF-beta treatment initiates a kinase cascade that results in the phosphorylation of Smad3, followed by its heteromerization with Smad4 and subsequent translocation into the nucleus.

SMAD2 (SMAD family member 2) is a component of SMAD2/SMAD4 (complex) [nuclear factor]; regulator modified by phosphorylation:Ser465;Ser467.
  Evidence (PMID 11274206; Homo sapiens): the receptor-regulated Smad, such as Smad2, forms a heterocomplex with the co-mediator Smad, Smad4

SMAD4 (SMAD family member 4) is a component of SMAD2/SMAD4 (complex) [nuclear factor].
  Evidence (PMID 11274206; Homo sapiens): the receptor-regulated Smad, such as Smad2, forms a heterocomplex with the co-mediator Smad, Smad4

SMAD4 is a component of SMAD3/SMAD4 (complex) [nuclear factor].
  Evidence (PMID 9843571; Homo sapiens): TGF-beta treatment initiates a kinase cascade that results in the phosphorylation of Smad3, followed by its heteromerization with Smad4 and subsequent translocation into the nucleus.

TGFA (Protransforming growth factor alpha) [extracellular] up-regulates the activity of EGFR [receptor] by binding.
  Evidence (PMID 16585207; Homo sapiens, pancreatic cancer cell; Transforming growth factor alpha expression drives constitutive epidermal growth factor receptor pathway activation and sensitivity to gefitinib (Iressa) in human pancreatic cancer cell lines): Our data indicate that a subset of cell lines is dependent on TGF-_-mediated activation of the EGFR for cell proliferation and strongly suggest that pancreatic tumors expressing high levels of TGF-_ and phosphorylated (activated) EGFR are EGFR-dependent in vitro and in vivo.

GCG (Pro-glucagon) [extracellular] up-regulates GCGR [receptor] by binding.
  Evidence (PMID 22863277; Homo sapiens, HEK-293 cell): In contrast, stimulation of gs-coupled receptors by glucagon or epinephrine activates lats1/2 kinase activity, thereby inhibiting yap function.

IGF2 (Insulin-like growth factor 2) [extracellular] up-regulates the activity of IGF1R [receptor] by binding.
  Evidence (PMID 22810696; Homo sapiens): These results strongly suggest that the IGF2–IGF1R–IRS2 axis signals to PI3K in CRC and imply that therapeutic targeting of the pathway could act to block PI3K activity in this subset of patients.

HGF (Hepatocyte growth factor) [extracellular] up-regulates MET [receptor] by binding.
  Evidence (PMID 8380735; Homo sapiens): Hgf is the ligand for p190met, the receptor tyrosine kinase encoded by the met proto-oncogene.

CXCL12 (Stromal cell-derived factor 1) [extracellular] up-regulates CXCR4 [receptor] by binding.
  Evidence (PMID 11859124; Homo sapiens): To study the role of the sdf-1/cxcr4-chemokine/receptor system as a regulator of vertebrate development, we isolated and characterized a cdna encoding sdf-1 of the lower vertebrate xenopus laevis (xsdf-1). Recombinant xsdf-1 was produced in insect cells, purified, and functionally characterized. Although xsdf-1 is only 64-66% identical with its mammalian counterparts, it is indistinguishable from human (h)sdf-1alpha in terms of activating both x. laevis cxcr4 and hcxcr4. Thus, both xsdf-1 and hsdf-1alpha promoted cxcr4-mediated activation of heterotrimeric g(i2) in a cell-free system and induced release of intracellular calcium ions in and chemotaxis of intact lymphoblastic cells.

WNT3 (Proto-oncogene Wnt-3) [extracellular] up-regulates the activity of FZD7 [receptor] by binding.
  Evidence (PMID 18313787; Homo sapiens, HuH-7 cell): These experiments suggest that activation of the Wnt/β-catenin pathway by Wnt3 is mediated in part through FZD7 in HCC cells.

SHH (Sonic hedgehog protein) [extracellular] down-regulates the activity of PTCH1 [receptor] by binding.
  Evidence (PMID 14556242; Homo sapiens): In the responding cell, active Hedgehog binds to its receptor Patched, a 12-pass transmembrane protein, which frees Smoothened, an adjacent 7-pass transmembrane protein, for downstream signaling.Thus, a balance is created by the antagonism of Hedgehog and Patched, whose relative concentrations alternate with respect to each other.

Wnt (protein family: WNT10B, WNT7A, WNT9A, WNT9B, WNT11, WNT1, WNT2, WNT5A, WNT3, WNT3A, WNT4, WNT7B, WNT2B, WNT8B, WNT10A, WNT8A, WNT5B, WNT16, WNT6) [extracellular] up-regulates the activity of Frizzled (protein family) [receptor] by binding.
  Evidence (PMID 23290138; Homo sapiens): Wnt proteins bind to the frizzled receptors and lrp5/6 co-receptors, and through stabilizing the critical mediator betBeta-catenin, initiate a complex signaling cascade that plays an important role in regulating cell proliferation and differentiation.

Wnt (protein family) [extracellular] up-regulates the activity of LPR5/6 (complex) [receptor] by binding.
  Evidence (PMID 23209147; Homo sapiens): FZD and LRP5/6 transduce Wnt signal via engaging downstream cytoplasmic components, among which two scaffolding proteins, Dishevelled and Axin, have prominent roles.

TGFb (protein family: TGFB1, TGFB3, TGFB2) [extracellular] up-regulates the activity of TGFBR2 [receptor] by binding.
  Evidence (PMID 22326956; Homo sapiens): TGF-beta signaling mediates a wide range of biological activities in development and disease. TGF-beta ligands signal through heterodimeric type I and type II receptors (TGF-beta receptor type I [TbetaRI, also known as ALK5 and TGFBR1] and TbetaRII) that are members of the serine/threonine kinase family.
  Evidence (PMID 22703233; Homo sapiens, macrophage): TGFbeta signals are transmitted via a cell surface receptor complex consisting of the TGFbeta type I receptor (TbetaRI) and TGFbeta type II receptor (TbetaRII). To initiate signal transduction, TGFbeta binds to TbetaRII, which in turn recruits TbetaRI, leading to the formation of a tetrameric receptor complex.

ADRA1A (Alpha-1A adrenergic receptor) [receptor] up-regulates the activity of GNAQ by binding.
  Evidence (PMID 31160049; Homo sapiens, HEK-293A cell; GPCR-Ga dataset): Here we systematically quantified ligand-induced interactions between 148 GPCRs and all 11 unique G alpha subunit C-termini. For each receptor, we probed chimeric G alpha subunit activation via a transforming growth factor-alpha (TGF alpha) shedding response in HEK293 cells lacking endogenous Gq/11- and G12/13- signaling.   We defined positive coupling if any member of the subfamily scored LogRAi ≥ -1 and negative coupling if all of the members scored LogRAi < -1 (Figure 3A-B). ROC analysis gives AUC = 0.78 (Figure S4A) when considering high-confidence known coupling data and suggested a threshold of LogRAi ≥ -1.0 for defining true couplings.   The score associated to this interaction has a LogRAi ≥ -1.0.

ADRA1A [receptor] up-regulates the activity of GNA11 by binding.
  Evidence (PMID 1334487; Chlorocebus aethiops, COS-7 cell): In this report, we demonstrate that in transfected cos-7 cells Gal4 and Ga16, like Gaq and Ga11, can activate PIPLC j3l and that all three al-ARs, alA, alB and alC, can activate endogenous PI-PLC by coupling to Gaq or Ga11.

GPER1 (G protein-coupled estrogen receptor 1) [receptor] up-regulates the activity of GNAS by binding.
  Evidence (PMID 10696571): GPCRs transduce their signal via G-protein heterotrimers (αβγ) that dissociate in free Gα-subunit protein and Gβγ-subunit protein complexes following ligand stimulation; the activated receptor induces a conformational change in the associated G protein α-subunit leading to release of GDP followed by binding of GTP and α-subunit dissociation from the receptor.

GPER1 [receptor] up-regulates the activity of hsa-miR-21-5p (microRNA) by post transcriptional regulation (indirect).
  Evidence (PMID 25969534; Homo sapiens, Hep-G2 cell): MiR-21 transcription is regulated by DHEA through GPER.

lysophosphatidic acid (small molecule) up-regulates the activity of LPAR6 [receptor] by chemical activation.
  Evidence (PMID 31160049; Homo sapiens, HEK-293A cell; Ligand-GPCR dataset): Here we systematically quantified ligand-induced interactions between 148 GPCRs and all 11 unique G alpha subunit C-termini. For each receptor, we probed chimeric G alpha subunit activation via a transforming growth factor-alpha (TGF alpha) shedding response in HEK293 cells lacking endogenous Gq/11- and G12/13- signaling.   We defined positive coupling if any member of the subfamily scored LogRAi ≥ -1 and negative coupling if all of the members scored LogRAi < -1 (Figure 3A-B). ROC analysis gives AUC = 0.78 (Figure S4A) when considering high-confidence known coupling data and suggested a threshold of LogRAi ≥ -1.0 for defining true couplings.   The score associated to this interaction has a LogRAi ≥ -1.0.

lysophosphatidic acid (small molecule) down-regulates the activity of hsa-miR-122-5p (microRNA) by chemical activation (indirect).
  Evidence (PMID 25965999; Homo sapiens, Hep-G2 cell): We found that treatment of HepG2 cells with LPA (12 h) moderately reduced miR-122 levels

lanreotide (chemical) up-regulates the activity of SSTR2 [receptor] by chemical activation.
  Evidence (PMID 25060168; Homo sapiens): Octreotide long-acting release (LAR) and lanreotide Autogel (ATG) are the two somatostatin analogs currently approved for treatment of acromegaly and neuroendocrine tumors (NETs). The strength of these drugs has been their specificity for somatostatin receptor subtype 2.

lanreotide (chemical) up-regulates the activity of SSTR5 [receptor] by chemical activation.
  Evidence (PMID 26416534; Homo sapiens): Lanreotide Autogel (known as lanreotide Depot in the USA) is a synthetic octapeptide analog of somatostatin with a longer half-life than the native molecule and with selectivity for somatostatin receptor (SSTR) 2 and, to a lesser extent, SSTR 5

acetylcholine (small molecule) up-regulates the activity of CHRM3 [receptor] by chemical activation.
  Evidence (PMID 31160049; Homo sapiens, HEK-293A cell; Ligand-GPCR dataset): Here we systematically quantified ligand-induced interactions between 148 GPCRs and all 11 unique G alpha subunit C-termini. For each receptor, we probed chimeric G alpha subunit activation via a transforming growth factor-alpha (TGF alpha) shedding response in HEK293 cells lacking endogenous Gq/11- and G12/13- signaling.   We defined positive coupling if any member of the subfamily scored LogRAi ≥ -1 and negative coupling if all of the members scored LogRAi < -1 (Figure 3A-B). ROC analysis gives AUC = 0.78 (Figure S4A) when considering high-confidence known coupling data and suggested a threshold of LogRAi ≥ -1.0 for defining true couplings.   The score associated to this interaction has a LogRAi ≥ -1.0.

dehydroepiandrosterone (chemical) increases the expression of hsa-miR-21-5p (microRNA) by post transcriptional regulation (indirect).
  Evidence (PMID 25969534; Homo sapiens, Hep-G2 cell): Together, these data suggest that the rapid DHEA-induced increase in pri-miR-21 and miR-21 is a transcriptional response that requires GPCR signaling, EGFR activation, Src kinase activity, intact PM structure, and MAPK and PI3K activity.

adrenaline (small molecule) up-regulates the activity of ADRB2 [receptor] by chemical activation.
  Evidence (PMID 20590599; Cricetulus longicaudatus, CHO-K1 cell): Of the agonists studied here, there was a general trend that those with highest intrinsic efficacy were so across all three receptor subtypes (i.e. at the top of Tables 3–5, e.g. fenoterol, terbutaline, metaproterenol and adrenaline)

sphingosine 1-phosphate (small molecule) down-regulates the activity of hsa-miR-122-5p (microRNA) (indirect).
  Evidence (PMID 25965999; Homo sapiens, Hep-G2 cell): S1P treatment also significantly decreased miR-122 level

somatostatin (small molecule) up-regulates the activity of SSTR5 [receptor] by chemical activation.
  Evidence (PMID 31160049; Homo sapiens, HEK-293A cell; Ligand-GPCR dataset): Here we systematically quantified ligand-induced interactions between 148 GPCRs and all 11 unique G alpha subunit C-termini. For each receptor, we probed chimeric G alpha subunit activation via a transforming growth factor-alpha (TGF alpha) shedding response in HEK293 cells lacking endogenous Gq/11- and G12/13- signaling.   We defined positive coupling if any member of the subfamily scored LogRAi ≥ -1 and negative coupling if all of the members scored LogRAi < -1 (Figure 3A-B). ROC analysis gives AUC = 0.78 (Figure S4A) when considering high-confidence known coupling data and suggested a threshold of LogRAi ≥ -1.0 for defining true couplings.   The score associated to this interaction has a LogRAi ≥ -1.0.

somatostatin (small molecule) up-regulates the activity of SSTR2 [receptor] by chemical activation.
  Evidence (PMID 31160049; Homo sapiens, HEK-293A cell; Ligand-GPCR dataset): Here we systematically quantified ligand-induced interactions between 148 GPCRs and all 11 unique G alpha subunit C-termini. For each receptor, we probed chimeric G alpha subunit activation via a transforming growth factor-alpha (TGF alpha) shedding response in HEK293 cells lacking endogenous Gq/11- and G12/13- signaling.   We defined positive coupling if any member of the subfamily scored LogRAi ≥ -1 and negative coupling if all of the members scored LogRAi < -1 (Figure 3A-B). ROC analysis gives AUC = 0.78 (Figure S4A) when considering high-confidence known coupling data and suggested a threshold of LogRAi ≥ -1.0 for defining true couplings.   The score associated to this interaction has a LogRAi ≥ -1.0.

vasopressin (small molecule) up-regulates the activity of AVPR1A [receptor] by chemical activation.
  Evidence (PMID 31160049; Homo sapiens, HEK-293A cell; Ligand-GPCR dataset): Here we systematically quantified ligand-induced interactions between 148 GPCRs and all 11 unique G alpha subunit C-termini. For each receptor, we probed chimeric G alpha subunit activation via a transforming growth factor-alpha (TGF alpha) shedding response in HEK293 cells lacking endogenous Gq/11- and G12/13- signaling.   We defined positive coupling if any member of the subfamily scored LogRAi ≥ -1 and negative coupling if all of the members scored LogRAi < -1 (Figure 3A-B). ROC analysis gives AUC = 0.78 (Figure S4A) when considering high-confidence known coupling data and suggested a threshold of LogRAi ≥ -1.0 for defining true couplings.   The score associated to this interaction has a LogRAi ≥ -1.0.

PTEN (Phosphatidylinositol 3,4,5-trisphosphate 3-phosphatase and dual-specificity protein phosphatase PTEN) down-regulates the quantity of PIP3 (small molecule) [receptor] by chemical modification.
  Evidence (PMID 11875759; Homo sapiens): PTEN dephosphorylates PI3P, lowering its cellular levels and resulting in the down-regulation of AKT.

KEAP1 (Kelch-like ECH-associated protein 1) down-regulates NFE2L2 [nuclear factor] by binding.
  Evidence (PMID 24997453; Homo sapiens): Keap1 is an oxidative stress-sensing protein and is a negative regulator of nuclear factor-erythroid-2-related factor 2 (nrf2).

hsa-miR-320d (microRNA) represses the expression of GNAI1 by post transcriptional regulation.
  Evidence (PMID 23691483; Homo sapiens, SMMC-7721 cell): GNAI1 was a target of miR-320a/c/d in HCC cells.  Western blot assays revealed that miR-320a/c/d dramatically down-regulated the endogenous GNAI1 protein level, which indicates that these miRNAs may directly target GNAI1 in HCC cells.  Taken together, these observations indicate that miR-320a/c/d facilitate the migration and invasion of HCC cells.

hsa-miR-320c (microRNA) represses the expression of GNAI1 by post transcriptional regulation.
  Evidence (PMID 23691483; Homo sapiens, SMMC-7721 cell): GNAI1 was a target of miR-320a/c/d in HCC cells.  Western blot assays revealed that miR-320a/c/d dramatically down-regulated the endogenous GNAI1 protein level, which indicates that these miRNAs may directly target GNAI1 in HCC cells.  Taken together, these observations indicate that miR-320a/c/d facilitate the migration and invasion of HCC cells.

hsa-miR-338-3p (microRNA) represses the expression of SMO [receptor] by post transcriptional regulation.
  Evidence (PMID 29069716; Homo sapiens, MHCC97-H cell): MiR-338-3p suppresses the invasiveness and metastasis of HCC cells by directly targeting the Smoothened (SMO) protein

hsa-miR-30d-5p (microRNA) represses the expression of GNAI2 by post transcriptional regulation.
  Evidence (PMID 20054866; Homo sapiens, SMMC-7721 cell): MiR-30d Post-transcriptionally Down-regulates GNAI2 Expression by Directly Targeting Its 3' -UTR.  Taken together, these observations suggest that miR-30d is a positive metastatic regulator for HCC.

hsa-miR-222-5p (microRNA) represses the expression of GNAI3 by post transcriptional regulation.
  Evidence (PMID 25444921; Homo sapiens, SMMC-7721 cell): MiR-222 directly binds to the 3′UTR of GNAI3 and post-transcriptionally regulates GNAI3 expression.

hsa-miR-27a-5p (microRNA) represses the expression of FZD7 [receptor] by post transcriptional regulation.
  Evidence (PMID 24018051)

has-mir-126-3p (microRNA) down-regulates Angiogenesis (phenotype) (indirect).
  Evidence (PMID 25240815; Homo sapiens): Both gain- of function and loss- of function assays indicate that miR-126-3p suppresses metastasis and angiogenesis in HCC cells.

has-mir-126-3p (microRNA) down-regulates Metastasis (phenotype) (indirect).
  Evidence (PMID 25240815; Homo sapiens): Both gain- of function and loss- of function assays indicate that miR-126-3p suppresses metastasis and angiogenesis in HCC cells.

has-mir-126-3p (microRNA) represses the expression of LRP6 [receptor] by post transcriptional regulation.
  Evidence (PMID 25240815; Homo sapiens): These results provided strong evidence that LRP6 is a target of miR-126-3p in HCC and mediates the metastasis function of miR-126-3p in HCC.   MiR-126-3p inhibits HCC metastasis by directly targeting LRP6.

hsa-miR-202-5p (microRNA) represses the expression of LRP6 [receptor] by post transcriptional regulation.
  Evidence (PMID 24704686; Homo sapiens, Hep-G2 cell): Taken together, our results suggested that LRP6 mRNA is a direct target of miR-202 in HCC cells.

hsa-miR-320a-5p (microRNA) represses the expression of GNAI1 by post transcriptional regulation.
  Evidence (PMID 23691483; Homo sapiens, SMMC-7721 cell): GNAI1 was a target of miR-320a/c/d in HCC cells.  Western blot assays revealed that miR-320a/c/d dramatically down-regulated the endogenous GNAI1 protein level, which indicates that these miRNAs may directly target GNAI1 in HCC cells.

hsa-miR-610 (microRNA) represses the expression of LRP6 [receptor] by post transcriptional regulation.
  Evidence (PMID 25491321; Homo sapiens, BEL-7404 cell): Results indicate that miR-610 negatively regulated these proteins via directly binding to their 3'UTRs. These data further confirm that miR-610 suppresses HCC cell tumorigenicity by inhibiting the activity of β-catenin via targeting LRP6 and TBL1X.

hsa-miR-199a-5p (microRNA) represses the expression of FZD7 [receptor] by post transcriptional regulation.
  Evidence (PMID 25313882; Homo sapiens, SMMC-7721 cell): These results suggested that miR-199a could significantly suppress the expression of FZD7 through targeting the 3'UTR of its mRNA.

PIP3 (small molecule) [receptor] up-regulates the activity of PDPK1 by chemical activation.
  Evidence (PMID 19951971; Homo sapiens): PIP3 recruits PDK1 and AKT to the plasma membrane, where PDK1 phosphorylates AKT on Thr308 in the activation loop of the kinase domain.

PIP3 (small molecule) [receptor] up-regulates the activity of PDPK1 by relocalization.
  Evidence (PMID 9637919; Chlorocebus aethiops): In response to PDGF, binding of ptdlns (3,4,5)p3 and/or ptdlns(3,4)p2 to the PH domain of PDK-1 causes its translocation to the plasma membrane where it co-localises with PKB, significantly contributing to the scale of PKB activation.
  Evidence (PMID 21798082; Homo sapiens): Pip3 acts in turn as a docking site for two kinases, phosphoinositide-dependent kinase 1 (PDK1) and AKT, and the subsequent phosphorylation of AKT at serine 308 by PDK1, leading to AKT activation.

PIP3 (small molecule) [receptor] up-regulates the activity of AKT (protein family) by relocalization.
  Evidence (PMID 23633519; Homo sapiens, prostate gland cancer cell): Akt is a serine-threonine protein kinase that plays important roles in cell growth, proliferation and apoptosis. It is activated after binding to phosphatidylinositol phosphates pips) with phosphate groups at positions 3,4 and 3,4,5 on the inositol ring.

FZD7 (Frizzled-7) [receptor] up-regulates DVL1 by binding.
  Evidence (PMID 22179044): In non-canonical Wnt signalling, Wnt proteins bind Fzd and glypican-4, to activate Dsh at the cell membrane, leading to activation of Rho and JNK

FZD7 [receptor] increases the expression of ABCB1 by post transcriptional regulation (indirect).
  Evidence (PMID 24018051; Homo sapiens, BEL-7402 cell): Knockdown of FZD7 led to decrease the expressions of the MDR1 mRNA and P-gp protein, indicating that FZD7 is involved in the regulation of multidrug resistance in HCC.

LRP6 (Low-density lipoprotein receptor-related protein 6) [receptor] up-regulates Cell_migration (phenotype).
  Evidence (PMID 22570728; Homo sapiens, BEL-7402 cell): LRP6 enhanced both cell migration and invasion in vitro

EGFR (Epidermal growth factor receptor) [receptor] up-regulates the activity of GRB2 by binding.
  Evidence (PMID 7518560; Mus musculus, NIH-3T3 cell): Erbb1 recruites grb2 through sh2 domain;from these studies, we concluded that grb2 binds directly to the egfr at y-1068, to a lesser extent at y-1086, and indirectly at y-1173. Egfr has six binding sites for the adapter protein grb2, and erbb4 has five, each with different binding strength several tyrosine-based motifs recruit a number of signal transducers to the phosphorylated form of erbb1 such as the adaptor proteins growth-factor-receptor bound-2 (grb2) and src-homology-2-containing (shc).
  Evidence (PMID 16729043; in vitro, HeLa cell): We determined interaction partners to all cytosolic tyrosine residues of the four members of the ErbB-receptor family in an unbiased fashion by quantitative proteomics using pull-down experiments with pairs of phosphorylated and nonphosphorylated synthetic peptides. Each receptor had characteristic preferences for interacting proteins and most interaction partners had multiple binding sites on each receptor. EGFR and ErbB4 had several docking sites for Grb2, while ErbB3 was characterized by six binding sites for PI3K.

EGFR [receptor] up-regulates PI3K (complex) by binding.
  Evidence (PMID 14967450; Homo sapiens): The egf-r coimmunoprecipitated with p85 alpha

ADRB2 (Beta-2 adrenergic receptor) [receptor] up-regulates the activity of GNAS by binding.
  Evidence (PMID 31160049; Homo sapiens; GPCR-Ga dataset): Here we systematically quantified ligand-induced interactions between 148 GPCRs and all 11 unique G alpha subunit C-termini. For each receptor, we probed chimeric G alpha subunit activation via a transforming growth factor-alpha (TGF alpha) shedding response in HEK293 cells lacking endogenous Gq/11- and G12/13- signaling.   We defined positive coupling if any member of the subfamily scored LogRAi ≥ -1 and negative coupling if all of the members scored LogRAi < -1 (Figure 3A-B). ROC analysis gives AUC = 0.78 (Figure S4A) when considering high-confidence known coupling data and suggested a threshold of LogRAi ≥ -1.0 for defining true couplings.   The score associated to this interaction has a LogRAi ≥ -1.0.

IGF1R (Insulin-like growth factor 1 receptor) [receptor] up-regulates PI3K (complex) by binding.
  Evidence (PMID 18595745; Homo sapiens): Igf-1 activated both the pi3k and the extracellular signal-regulated kinase [?] (erk [?]) Pathways as evidenced by phosphorylation of either akt or erk1 [?]/2 (respectively)

MET (Hepatocyte growth factor receptor) [receptor] up-regulates Metastasis (phenotype) (indirect).
  Evidence (PMID 22035268; Homo sapiens, prostate cancer cell line): C-Met expression and activation appears to be one of the common mechanisms of resistance to other targeted therapies. Given these multiple roles of c-Met in prostate cancer, several c-Met inhibitors have been developed. Evidence to date suggests that aberrant activation of the HGF/c-Met axis in prostate cancer epithelial cells appears to be a relatively late event in tumor progression. C-Met expression increases in advanced stages of the disease, with the highest expression observed in bone metastases.

MET [receptor] up-regulates the activity of GAB1 by phosphorylation at Tyr589 (SHDSEENyVPMNPNL), Tyr659 (VADERVDyVVVDQQK), Tyr627 (KGDKQVEyLDLDLDS), Tyr285 (TEADGELyVFNTPSG).
  Evidence (PMID 10734310; Homo sapiens, A-549 cell): Gab-1 is phosphorylated on the same residues by HGF and EGF receptors. Among 16 peptides only nine were phosphorylated by the EGF and HGF receptors, namely peptides containing the tyrosine residues 285, 307, 373, 407, 448, 473, 590, 628 and 660. we show that in the response to HGF or EGF, Gab1 is phosphorylated in vivo on the same residues. However, a sustained activation of signaling pathways downstream to Gab1 (as a result of its sustained phosphorylation) is achieved only in response to HGF.

MET [receptor] up-regulates the activity of GRB2 by binding.
  Evidence (PMID 22128289; Homo sapiens): For activation of the mitogen-activated protein kinase (MAPK) cascades, c-MET activation stimulates the activity of the rat sarcoma viral oncogene homolog (RAS) guanine nucleotide exchanger son of sevenless (SOS) via binding with SHC and GRB2 leading to the activation of RAS.

CHRM3 (Muscarinic acetylcholine receptor M3) [receptor] up-regulates the activity of GNAQ by binding.
  Evidence (PMID 31160049; Homo sapiens, HEK-293A cell; GPCR-Ga dataset): Here we systematically quantified ligand-induced interactions between 148 GPCRs and all 11 unique G alpha subunit C-termini. For each receptor, we probed chimeric G alpha subunit activation via a transforming growth factor-alpha (TGF alpha) shedding response in HEK293 cells lacking endogenous Gq/11- and G12/13- signaling.   We defined positive coupling if any member of the subfamily scored LogRAi ≥ -1 and negative coupling if all of the members scored LogRAi < -1 (Figure 3A-B). ROC analysis gives AUC = 0.78 (Figure S4A) when considering high-confidence known coupling data and suggested a threshold of LogRAi ≥ -1.0 for defining true couplings.   The score associated to this interaction has a LogRAi ≥ -1.0.

CHRM3 [receptor] up-regulates the activity of GNA14 by binding.
  Evidence (PMID 31160049; Homo sapiens, HEK-293A cell; GPCR-Ga dataset): Here we systematically quantified ligand-induced interactions between 148 GPCRs and all 11 unique G alpha subunit C-termini. For each receptor, we probed chimeric G alpha subunit activation via a transforming growth factor-alpha (TGF alpha) shedding response in HEK293 cells lacking endogenous Gq/11- and G12/13- signaling.   We defined positive coupling if any member of the subfamily scored LogRAi ≥ -1 and negative coupling if all of the members scored LogRAi < -1 (Figure 3A-B). ROC analysis gives AUC = 0.78 (Figure S4A) when considering high-confidence known coupling data and suggested a threshold of LogRAi ≥ -1.0 for defining true couplings.   The score associated to this interaction has a LogRAi ≥ -1.0.

CHRM3 [receptor] up-regulates the activity of GNA15 by binding.
  Evidence (PMID 31160049; Homo sapiens, HEK-293A cell; GPCR-Ga dataset): Here we systematically quantified ligand-induced interactions between 148 GPCRs and all 11 unique G alpha subunit C-termini. For each receptor, we probed chimeric G alpha subunit activation via a transforming growth factor-alpha (TGF alpha) shedding response in HEK293 cells lacking endogenous Gq/11- and G12/13- signaling.   We defined positive coupling if any member of the subfamily scored LogRAi ≥ -1 and negative coupling if all of the members scored LogRAi < -1 (Figure 3A-B). ROC analysis gives AUC = 0.78 (Figure S4A) when considering high-confidence known coupling data and suggested a threshold of LogRAi ≥ -1.0 for defining true couplings.   The score associated to this interaction has a LogRAi ≥ -1.0.

SSTR2 (Somatostatin receptor type 2) [receptor] up-regulates the activity of GNAI3 by binding.
  Evidence (PMID 31160049; Homo sapiens, HEK-293A cell; GPCR-Ga dataset): Here we systematically quantified ligand-induced interactions between 148 GPCRs and all 11 unique G alpha subunit C-termini. For each receptor, we probed chimeric G alpha subunit activation via a transforming growth factor-alpha (TGF alpha) shedding response in HEK293 cells lacking endogenous Gq/11- and G12/13- signaling.   We defined positive coupling if any member of the subfamily scored LogRAi ≥ -1 and negative coupling if all of the members scored LogRAi < -1 (Figure 3A-B). ROC analysis gives AUC = 0.78 (Figure S4A) when considering high-confidence known coupling data and suggested a threshold of LogRAi ≥ -1.0 for defining true couplings.   The score associated to this interaction has a LogRAi ≥ -1.0.

SSTR2 [receptor] up-regulates the activity of GNAI1 by binding.
  Evidence (PMID 31160049; Homo sapiens, HEK-293A cell; GPCR-Ga dataset): Here we systematically quantified ligand-induced interactions between 148 GPCRs and all 11 unique G alpha subunit C-termini. For each receptor, we probed chimeric G alpha subunit activation via a transforming growth factor-alpha (TGF alpha) shedding response in HEK293 cells lacking endogenous Gq/11- and G12/13- signaling.   We defined positive coupling if any member of the subfamily scored LogRAi ≥ -1 and negative coupling if all of the members scored LogRAi < -1 (Figure 3A-B). ROC analysis gives AUC = 0.78 (Figure S4A) when considering high-confidence known coupling data and suggested a threshold of LogRAi ≥ -1.0 for defining true couplings.   The score associated to this interaction has a LogRAi ≥ -1.0.

SSTR5 (Somatostatin receptor type 5) [receptor] up-regulates the activity of GNAI3 by binding.
  Evidence (PMID 31160049; Homo sapiens, HEK-293A cell; GPCR-Ga dataset): Here we systematically quantified ligand-induced interactions between 148 GPCRs and all 11 unique G alpha subunit C-termini. For each receptor, we probed chimeric G alpha subunit activation via a transforming growth factor-alpha (TGF alpha) shedding response in HEK293 cells lacking endogenous Gq/11- and G12/13- signaling.   We defined positive coupling if any member of the subfamily scored LogRAi ≥ -1 and negative coupling if all of the members scored LogRAi < -1 (Figure 3A-B). ROC analysis gives AUC = 0.78 (Figure S4A) when considering high-confidence known coupling data and suggested a threshold of LogRAi ≥ -1.0 for defining true couplings.   The score associated to this interaction has a LogRAi ≥ -1.0.

SSTR5 [receptor] up-regulates the activity of GNAI1 by binding.
  Evidence (PMID 31160049; Homo sapiens, HEK-293A cell; GPCR-Ga dataset): Here we systematically quantified ligand-induced interactions between 148 GPCRs and all 11 unique G alpha subunit C-termini. For each receptor, we probed chimeric G alpha subunit activation via a transforming growth factor-alpha (TGF alpha) shedding response in HEK293 cells lacking endogenous Gq/11- and G12/13- signaling.   We defined positive coupling if any member of the subfamily scored LogRAi ≥ -1 and negative coupling if all of the members scored LogRAi < -1 (Figure 3A-B). ROC analysis gives AUC = 0.78 (Figure S4A) when considering high-confidence known coupling data and suggested a threshold of LogRAi ≥ -1.0 for defining true couplings.   The score associated to this interaction has a LogRAi ≥ -1.0.

TGFBR2 (TGF-beta receptor type-2) [receptor] up-regulates the activity of TGFBR1 [receptor] by phosphorylation at Thr200 (LPLLVQRtIARTIVL), Ser172 (SLDRPFIsEGTTLKD), Thr176 (PFISEGTtLKDLIYD), Thr204 (VQRTIARtIVLQESI).
  Evidence (PMID 8576253; in vitro): From our present data, it is not easy to deduce the mechanistic significance of serine 172 and threonine 176 of TβR-I in TGF-β signaling. Although it was reported that TGF-β-induced phosphorylation of these residues was not detected in vivo(22), it is still possible that TβR-II may phosphorylate these residues as minor phosphorylation site(s).
  Evidence (PMID 8576253; Homo sapiens): Recent studies have revealed that upon TGF-beta binding several serine and threonine residues in the GS domain of TGF-beta type I receptor (T beta R-I) are phosphorylated by TGF-beta type II receptor (T beta R-II) and that the phosphorylation of GS domain is essential for TGF-beta signalingThese observations indicate that serine 172 and threonine 176 of T beta R-I are dispensable for extracellular matrix protein production but essential to the growth inhibition by TGF-beta
  Evidence (PMID 7774578; Neogale vison): The TGF-beta type II receptor (T beta R-II) is a transmembrane serine/threonine kinase that, upon ligand binding, recruits and phosphorylates a second transmembrane kinase, T beta R-I, as a requirement for signal transduction. In contrast to the relatively innocuous nature of single site mutations in the ttsgsgsg sequence, mutation of thr200 or 204 to valine causes marked losses in ligand-induced phosphorylation and signaling.
  Evidence (PMID 7774578; Neogale vison): The tgf-beta type ii receptor (t beta r-ii) is a transmembrane serine/threonine kinase that, upon ligand binding, recruits and phosphorylates a second transmembrane kinase, t beta r-i, as a requirement for signal transduction. In contrast to the relatively innocuous nature of single site mutations in the ttsgsgsg sequence, mutation of thr200 or 204 to valine causes marked losses in ligand-induced phosphorylation and signaling.

AVPR1A (Vasopressin V1a receptor) [receptor] up-regulates the activity of GNAQ by binding.
  Evidence (PMID 31160049; Homo sapiens, HEK-293A cell; GPCR-Ga dataset): Here we systematically quantified ligand-induced interactions between 148 GPCRs and all 11 unique G alpha subunit C-termini. For each receptor, we probed chimeric G alpha subunit activation via a transforming growth factor-alpha (TGF alpha) shedding response in HEK293 cells lacking endogenous Gq/11- and G12/13- signaling.   We defined positive coupling if any member of the subfamily scored LogRAi ≥ -1 and negative coupling if all of the members scored LogRAi < -1 (Figure 3A-B). ROC analysis gives AUC = 0.78 (Figure S4A) when considering high-confidence known coupling data and suggested a threshold of LogRAi ≥ -1.0 for defining true couplings.   The score associated to this interaction has a LogRAi ≥ -1.0.

LPAR6 (Lysophosphatidic acid receptor 6) [receptor] up-regulates the activity of GNA12 by binding.
  Evidence (PMID 31160049; Homo sapiens, HEK-293A cell; GPCR-Ga dataset): Here we systematically quantified ligand-induced interactions between 148 GPCRs and all 11 unique G alpha subunit C-termini. For each receptor, we probed chimeric G alpha subunit activation via a transforming growth factor-alpha (TGF alpha) shedding response in HEK293 cells lacking endogenous Gq/11- and G12/13- signaling.   We defined positive coupling if any member of the subfamily scored LogRAi ≥ -1 and negative coupling if all of the members scored LogRAi < -1 (Figure 3A-B). ROC analysis gives AUC = 0.78 (Figure S4A) when considering high-confidence known coupling data and suggested a threshold of LogRAi ≥ -1.0 for defining true couplings.   The score associated to this interaction has a LogRAi ≥ -1.0.

Genes: ABCB1, ADCY1, ADCY10, ADCY2, ADCY3, ADCY4, ADCY5, ADCY6, ADCY7, ADCY8, ADCY9, ADRA1A, ADRB2, AKT1, AKT2, AKT3, APC, AVPR1A, AXIN1, BRAF, CHRM3, CREB1, CTNNB1, CXCL12, CXCR4, DVL1, EGFR, FOS, FZD1, FZD10, FZD2, FZD3, FZD4, FZD5, FZD6, FZD7, FZD8, FZD9, GAB1, GCG, GCGR, GNA11, GNA12, GNA13, GNA14, GNA15, GNAI1, GNAI2, GNAI3, GNAQ, GNAS, GPER1, GRB2, GSK3B, GSTA1, HGF, HMOX1, HRAS, IGF1R, IGF2, JUN, KEAP1, LEF1, LPAR6, LRP5, LRP6, MAP2K1, MAP2K2, MAPK1, MAPK3, MAPK8, MET, MYC, NFE2L2, NQO1, PDPK1, PIK3CA, PIK3R1, PLCB1, PRKACA, PRKCA, PTCH1, PTEN, RHOA, ROCK1, SHH, SMAD2, SMAD3, SMAD4, SMO, SOS1, SSTR2, SSTR5, TCF4, TERT, TGFA, TGFB1, TGFB2, TGFB3, TGFBR1, TGFBR2, WNT1, WNT10A, WNT10B, WNT11, WNT16, WNT2, WNT2B, WNT3, WNT3A, WNT4, WNT5A, WNT5B, WNT6, WNT7A, WNT7B, WNT8A, WNT8B, WNT9A, WNT9B